MNXR197770: S-adenosyl-L-methionine:uroporphyrin-III C-methyltransferase

Reaction: NADH + 2 H(+) + sirohydrochlorin = precorrin-2 + NAD(+)
Mass and charge balanced.
Compounds:
- NADH (MNXM10; chebi:57945), C21H27N7O14P2, charge -2, SMILES NC(=O)C1=CN([C@@H]2O[C@H](COP(=O)([O-])OP(=O)([O-])OC[C@H]3O[C@@H](N4C=NC5=C4N=CN=C5N)[C@H](O)[C@@H]3O)[C@@H](O)[C@H]2O)C=CC1
- H(+) (MNXM1; mnx:PROTON), H, charge 1, SMILES [H+]
- sirohydrochlorin (MNXM740871; chebi:58351), C42H38N4O16, charge -8, SMILES C[C@@]1(CC(=O)[O-])/C2=C/C3=C(CC(=O)[O-])C(CCC(=O)[O-])=C(/C=C4\N=C(/C=C5\N/C(=C\C(=N2)[C@H]1CCC(=O)[O-])[C@@](C)(CC(=O)[O-])[C@@H]5CCC(=O)[O-])C(CC(=O)[O-])=C4CCC(=O)[O-])N3
- precorrin-2 (MNXM1372006; chebi:58827), C42H41N4O16, charge -7, SMILES C[C@@]1(CC(=O)[O-])/C2=C/C3=C(CC(=O)[O-])C(CCC(=O)[O-])=C(CC4=C(CCC(=O)[O-])C(CC(=O)[O-])=C(/C=C5\[NH2+]/C(=C\C(=N2)[C@H]1CCC(=O)[O-])[C@@](C)(CC(=O)[O-])[C@@H]5CCC(=O)[O-])N4)N3
- NAD(+) (MNXM8; chebi:57540), C21H26N7O14P2, charge -1, SMILES NC(=O)C1=CC=C[N+]([C@@H]2O[C@H](COP(=O)([O-])OP(=O)([O-])OC[C@H]3O[C@@H](N4C=NC5=C4N=CN=C5N)[C@H](O)[C@@H]3O)[C@@H](O)[C@H]2O)=C1
EC numbers: 1.3.1.76 (precorrin-2 dehydrogenase)

The same reaction in each source database:
- KEGG R03947 (S-adenosyl-L-methionine:uroporphyrin-III C-methyltransferase): Precorrin 2 + NAD+ <=> Sirohydrochlorin + NADH + H+
- MetaCyc DIMETHUROPORDEHYDROG-RXN: precorrin-2 + NAD+ => 2 H+ + sirohydrochlorin + NADH
- Rhea 15613: precorrin-2 + NAD(+) = sirohydrochlorin + NADH + 2 H(+)
